Reaction: maltopentaose (MNXM1092277) + 4-nitrophenol (MNXM526) = p-Nitrophenylmaltopentaoside (MNXM168804) + H2O (WATER)
Not balanced or not checked.

The same reaction in each source database:
- SABIO-RK: H2O + p-Nitrophenylmaltopentaoside = p-Nitrophenol + Maltopentaose

Names: alpha-amylase
EC numbers: 3.2.1.1 (alpha-amylase)
Source identifiers: SABIO-RK 12724
MetaNetX MNXR131470
